EC 1.1.1.257: 4-(hydroxymethyl)benzenesulfonate dehydrogenase (BRENDA)
Reaction: 4-(hydroxymethyl)benzenesulfonate + NAD+ = 4-formylbenzenesulfonate + NADH + H+
Class: Oxidoreductases > Acting on the CH-OH group of donors > With NAD+ or NADP+ as acceptor
Synonyms: sulfobenzyl alcohol dehydrogenase
KEGG pathways: Microbial metabolism in diverse environments
MetaCyc pathways: 4-toluenecarboxylate degradation; 4-toluenesulfonate degradation I

Junker, F.; Saller, E.; Schläfli Oppenberg, H.R.; Kroneck, P.M.H.; Leisinger, T.; Cook, A.M. Degradative pathways for p-toluenecarboxylate and p-toluenesulfonate and their multicomponent oxygenases in Comamonas testosteroni strains PSB-4 and T-2 (1996), Microbiology, 142, 2419-2427.
Organisms: Comamonas testosteroni, Comamonas testosteroni TER-1:, Comamonas testosteroni T-2, Comamonas testosteroni PSB-4
Protein: strain PSB-4: loss of reductase component to utilize p-toluenesulfonate to sulfobenzoate , strain TER-1: not able to utilize p-tolunenesulfonate and sulfobenzoate due to deletion of genetic material [Comamonas testosteroni, Comamonas testosteroni TER-1:]
Substrates and products: 4-carboxybenzaldehyde + NADH <=> 4-carboxybenzyl alcohol + NAD+ (involved in the degradation of toluenesulfonate and toluenecarboxylate) [Comamonas testosteroni, Comamonas testosteroni PSB-4, Comamonas testosteroni T-2, Comamonas testosteroni TER-1:]
Cofactors: NAD+ [Comamonas testosteroni]
Source tissue: cell culture [Comamonas testosteroni]

Junker, F.; Kiewitz, R.; Cook, A.M. Characterization of the p-toluenesulfonate operon tsaMBCD and tsaR in Comamonas testosteroni T-2 (1997), J. Bacteriol., 179, 919-927.
Organisms: Comamonas testosteroni, Comamonas testosteroni T-2
Protein: within a cluster of a four-gene operon, that defines a regulatory unit RI, that is involved in toluenesulfonate degradation [Comamonas testosteroni, Comamonas testosteroni T-2]
Substrates and products: 4-carboxybenzaldehyde + NADH <=> 4-carboxybenzyl alcohol + NAD+ (involved in the degradation of toluenesulfonate and toluenecarboxylate) [Comamonas testosteroni, Comamonas testosteroni T-2]
Cofactors: NAD+ [Comamonas testosteroni]
Metals and ions: Fe2+ (2Fe-2S-Rieske center) [Comamonas testosteroni]
Source tissue: cell culture [Comamonas testosteroni]
Subunits: dimer (2 * 51000, SDS-PAGE) [Comamonas testosteroni]
Molecular weight: 51000 Da (2 * 51000, SDS-PAGE) [Comamonas testosteroni]; 102000 Da (gel filtration) [Comamonas testosteroni]
Purification: to homogeneity, chromatography techniques [Comamonas testosteroni]
Names used: sulfobenzyl alcohol dehydrogenase [Comamonas testosteroni]

Schläfli Oppenberg, H.R.; Chen, G.; Leisinger, T.; Cook, A.M. Regulation of the degradative pathways from 4-toluenesulphonate and 4-toluenecarboxylate to protocatechuate in Comamonas testosteroni T-2 (1995), Microbiology, 141, 1891-1899.
Organisms: Comamonas testosteroni, Comamonas testosteroni T-2
Substrates and products: 4-(hydroxymethyl)benzenesulfonate + NAD+ <=> 4-formylbenezenesulfonate + NADH (part of a specific transport system that mediates uptake of toluenesulfonat/toluenecarboxylate) [Comamonas testosteroni, Comamonas testosteroni T-2]; 4-carboxybenzaldehyde + NADH <=> 4-carboxybenzyl alcohol + NAD+ (part of a specific transport system that mediates uptake of toluenesulfonat/toluenecarboxylate pathway of degradation) [Comamonas testosteroni, Comamonas testosteroni T-2]
Cofactors: NAD+ [Comamonas testosteroni]
Source tissue: cell culture [Comamonas testosteroni]
Names used: sulfobenzyl alcohol dehydrogenase [Comamonas testosteroni]

Locher, H.H.; Leisinger, T.; Cook, A.M. 4-Toluene sulfonate methyl-monooxygenase from Comamonas testosteroni T-2: Purification and asome properties of the oxygenase component (1991), J. Bacteriol., 173, 3741-3748.
Organisms: Comamonas testosteroni
Substrates and products: 4-(hydroxymethyl)benzenesulfonate + NAD+ <=> 4-formylbenezenesulfonate + NADH (part of a specific transport system that mediates uptake of toluenesulfonat/toluenecarboxylate); 4-carboxybenzaldehyde + NADH <=> 4-carboxybenzyl alcohol + NAD+ (involved in the degradation of toluenesulfonate and toluenecarboxylate)
Cofactors: NAD+
Source tissue: cell culture
Post-translational modification: iron-sulfur flavoprotein
Subunits: monomer
Names used: sulfobenzyl alcohol dehydrogenase

Locher, H.H.; Leisinger, T.; Cook, A.M. Degradation of p-toluenesulphonic acid via sidechain oxidation, desulphonation and meta ring cleavage in Pseudomonas (Comamonas) testosteroni T-2 (1989), J. Gen. Microbiol., 135, 1969-1978.
Organisms: Comamonas testosteroni
Substrates and products: 4-(hydroxymethyl)benzenesulfonate + NAD+ <=> 4-formylbenezenesulfonate + NADH (part of a specific transport system that mediates uptake of toluenesulfonat/toluenecarboxylate)
Cofactors: NAD+; NADP+
Localisation: cytosol
Source tissue: cell culture
Names used: sulfobenzyl alcohol dehydrogenase